Fibrinogen alpha chain (gene FGA, UniProt P02671, HMDBP13512)

Organism: Homo sapiens
Specific function: Cleaved by the protease thrombin to yield monomers which, together with fibrinogen beta (FGB) and fibrinogen gamma (FGG), polymerize to form an insoluble fibrin matrix. Fibrin has a major function in hemostasis as one of the primary components of blood clots. In addition, functions during the early stages of wound repair to stabilize the lesion and guide cell migration during re-epithelialization. Was originally thought to be essential for platelet aggregation, based on in vitro studies using anticoagulated blood. However, subsequent studies have shown that it is not absolutely required for thrombus formation in vivo. Enhances expression of SELP in activated platelets via an ITGB3-dependent pathway. Maternal fibrinogen is essential for successful pregnancy. Fibrin deposition is also associated with infection, where it protects against IFNG-mediated hemorrhage. May also facilitate the immune response via both innate and T-cell mediated pathways.
Domains: Fib_alpha (PF08702), Fibrinogen_C (PF00147), Fibrinogen_aC (PF12160)

Pathways:
Complement and coagulation cascades (map04610); Coronavirus disease - COVID-19 (map05171); Neutrophil extracellular trap formation (map04613); Platelet activation (map04611)

Associated metabolites:
Fibrin

Gene Ontology:
Biological process: amyloid fibril formation; extracellular matrix organization; positive regulation of vasoconstriction; positive regulation of ERK1 and ERK2 cascade; cell-matrix adhesion; protein-containing complex assembly; protein polymerization; platelet aggregation; adaptive immune response; positive regulation of substrate adhesion-dependent cell spreading; positive regulation of exocytosis; toll-like receptor signaling pathway; plasminogen activation; negative regulation of endothelial cell apoptotic process; cellular protein-containing complex assembly; fibrinolysis; blood coagulation, common pathway; blood coagulation, fibrin clot formation; induction of bacterial agglutination; negative regulation of blood coagulation, common pathway; negative regulation of extrinsic apoptotic signaling pathway via death domain receptors; positive regulation of heterotypic cell-cell adhesion; positive regulation of peptide hormone secretion; response to calcium ion; positive regulation of protein secretion; post-translational protein modification; platelet degranulation; cellular protein metabolic process; innate immune response; blood coagulation
Cellular component: extracellular space; synapse; plasma membrane; cell surface; endoplasmic reticulum lumen; platelet alpha granule; fibrinogen complex; cell cortex; extracellular vesicular exosome; extracellular region; external side of plasma membrane; extracellular vesicle; blood microparticle; collagen-containing extracellular matrix; platelet alpha granule lumen
Molecular function: receptor binding; metal ion binding; extracellular matrix structural constituent; structural molecule activity

References:
PMID 19159218, PMID 14702039, PMID 15489334, PMID 18088087, PMID 16335952, PMID 10391209, PMID 16807684, PMID 6689067, PMID 936108, PMID 6383194, PMID 2143188, PMID 9333233, PMID 9628725, PMID 10074346, PMID 21269460, PMID 24275569, PMID 1560020, PMID 1457396, PMID 2102623, PMID 6575389, PMID 6688355, PMID 518846, PMID 6575700, PMID 741445, PMID 518845, PMID 632262, PMID 2877981, PMID 6318767, PMID 11418620, PMID 19696023, PMID 23050552, PMID 24348255, PMID 23151259, PMID 26091039, PMID 9689040, PMID 19296670, PMID 2070049, PMID 1634621, PMID 8473507, PMID 8097946, PMID 8461606, PMID 8675656, PMID 16846481, PMID 25427968